phosalone
Mus musculus, Comparative Toxicogenomics Database, MeSH C003117

Interactions in context:
- phosalone binds to and results in increased activity of NR1I2 protein (PMID 21115097, 33049310)
- phosalone binds to and results in increased activity of PPARG protein (PMID 33049310)
